MNXR192276: uracil,FMNH2:oxygen oxidoreductase (uracil hydroxylating, ring-opening)

Reaction: FMNH2 + uracil + 2 H(+) + O2 = FMN + (Z)-3-ureidoacrylate peracid
Mass and charge balanced.
EC numbers: 1.14.99.46 (pyrimidine monooxygenase)

The same reaction in each source database:
- KEGG R09936 (uracil,FMNH2:oxygen oxidoreductase (uracil hydroxylating, ring-opening)): Uracil + Reduced FMN + Oxygen <=> (Z)-3-Ureidoacrylate peracid + FMN
